C1y-C2x:X-*:C1y+C1y-C1y+C2x; C1y-C2x:X-*:C1y+C1y-C1y+C2x
KEGG reaction class RC01405 (atom-type changes at the reaction centre, the different atoms and the matched atoms)

Substrate-product pairs
beta-1,2,3,4,5,6-Hexachlorocyclohexane / delta-3,4,5,6-Tetrachlorocyclohexene

Reactions
beta-1,2,3,4,5,6-Hexachlorocyclohexane <=> delta-3,4,5,6-Tetrachlorocyclohexene + 2 Cl- (R05533)

Pathways
Chlorocyclohexane and chlorobenzene degradation (rn00361)
Microbial metabolism in diverse environments (rn01120)
